Automatic matches of the figure's words to Homo sapiens gene names (unchecked): FADD, TRADD, TRAF2, DAXX, TBK1, XIAP, BID, DIABLO, HTRA2, CYCS, BIRC2, NAIP, LMNA, SPTAN1, LIMK1, ACIN1, GAS2, ZC3HAV1, FAS, ARHGDIB

Caption: Pathway analysis with IPA software allowed identification of pathways that were differentially expressed between H5N1- and H5N8- infected mice. Genes associated with the death receptor signalling canonical pathway that showed differential expression are highlighted in colour. Colour intensity indicates the degree of upregulation (red) or downregulation (green) relative to the mock-infected mice. Solid lines represent direct interactions and dashed lines indirect interactions.
Paper: Dynamic changes in host gene expression associated with H5N8 avian influenza virus infection in mice. Su-Jin Park, et al. Sci Rep. 2015;5:16512. PMC4649622, Figure 5
Pathway figure: Dynamic changes in host gene expression associated with H5N8 avian influenza virus infection in mice
